MNXR165017: reaction in the MetaNetX namespace

Reaction: a [2-Cys peroxiredoxin] with a disulfide bond + a reduced glutaredoxin = a [2-Cys peroxiredoxin] with reduced L-cysteine residues + an oxidized glutaredoxin
Mass and charge balanced.
Compounds:
- a [2-Cys peroxiredoxin] with a disulfide bond (MNXM1089722; metacycM:Cys2-Peroxiredoxin-Disulfide), C10H12N4O4S2*4, charge 0, SMILES [*]N[C@H]1CSSC[C@@H](C([*])=O)NC(=O)[C@H]([*])NC(=O)[C@H]([*])NC1=O
- a reduced glutaredoxin (MNXM738115; metacycM:Red-Glutaredoxins), C10H15N5O4S2*4, charge 0, SMILES [*]NC(=O)C(CS)NC(=O)C([*])NC(=O)C([*])NC(=O)C(CS)N[*]
- a [2-Cys peroxiredoxin] with reduced L-cysteine residues (MNXM1089817; metacycM:Reduced-Cys2-Peroxiredoxins), C10H14N4O4S2*4, charge 0, SMILES [*]N[C@@H](CS)C(=O)N[C@@H]([*])C(=O)N[C@@H]([*])C(=O)N[C@@H](CS)C([*])=O
- an oxidized glutaredoxin (MNXM733039; metacycM:Ox-Glutaredoxins), C10H13N5O4S2*4, charge 0, SMILES [*]NC(=O)C1CSSCC(N[*])C(=O)NC([*])C(=O)NC([*])C(=O)N1

The same reaction in each source database:
- MetaCyc RXN-20688: a reduced glutaredoxin + a [2-Cys peroxiredoxin] with a disulfide bond => an oxidized glutaredoxin + a [2-Cys peroxiredoxin] with reduced L-cysteine residues
